# COLQ
Organism: Homo sapiens
Protein name: Acetylcholinesterase collagenic tail peptide

Receptors in cell-cell communication lists:
1. MUSK (Muscle, skeletal receptor tyrosine-protein kinase): listed by Baccin 2019 (via LIANA), CellTalkDB, Cellinker (via LIANA), ConnectomeDB2025, LIANA consensus, LRdb, NicheNet v2, OmniPath ligrecextra, Ramilowski 2015, connectomeDB2020, iTALK; secreted ligand; inferred from the human pair; literature supported; PMID 15159418
2. LRP4 (Low-density lipoprotein receptor-related protein 4): listed by ConnectomeDB2025; inferred from the human pair; PMID 37356721